Epoxiconazole: biotransformation pathway (enviPath, Eawag-Soil (single-step))

The route of degradation under laboratory conditions was investigated with epoxiconazole labelled at the oxirane- and triazine-moiety. In general it can be concluded that during metabolism of oxirane labelled epoxiconazole (BAS 480 F) in soil, no metabolites appeared in major amounts. Only very small amounts of unknown metabolites appeared (maximum 4 % of applied radioactivity). Formation of CO2 was between 10 and 38 % after 336 days of incubation and out of the organo-soluble radioactivity the main portion was identified as parent compound (92 % and 97 %). There is littly probability, that metabolites appear in higher quantities, that are modified in one of the aromatic rings and at the same time still contain all three aromatic rings. p-Fluoro benzoic acid and chemical derivates of this compound as a potential degradation product of epoxiconazole (BAS 480 F) would have been detected during this metabolism study due to the oxirane label position. However, no major metabolites were found. During aerobic metabolism of triazine-labelled epoxiconazole 1,2,4-triazole was identified as the metabolite with the highest formation rate with up to 6.6 % after 175 d and 5 % after 343 d. Although high concentrations of epoxiconazole are still available in soil after 175 and 343 days, the concentrations of the metabolite are still low. The formation of 15 % CO2 after 90 d in non-adapted soil indicates slow mineralisation of the metabolite in soil. A higher mineralisation rate may be possible in soils with adapted micro-organism (CO2 formation up to 52 % after 90 d). o-Chloro benzoic acid is a potential metabolite of soil degradation of epoxiconazole (BAS 480 F). As this metabolite would not have been detected in studies with oxirane or triazole label, a study was run with o-chloro benzoic acid as starting material. It could be shown that this potential metabolite can be classified as moderately biodegradable and will be faster biodegraded than it would be build upon of the active substance. In general, the studies with oxirane- and triazine labelled epoxiconazole demonstrate, that epoxiconazole is the major compound after application to soil and metabolites are only occuring in minor quantities.

Transformation steps:
1. C1=CC(=C(C=C1)Cl)C2C(CN3C=NC=N3)(C4=CC=C(C=C4)F)O2 => C1=CC(=C(C=C1)Cl)C(C(CN2C=NC=N2)(C3=CC=C(C=C3)F)O)O
2. C1=CC(=C(C=C1)Cl)C2C(CN3C=NC=N3)(C4=CC=C(C=C4)F)O2 => C1=CC(=C(C=C1)Cl)C(C(CN2C=NC=N2)C3=CC=C(C=C3)F)O
3. C1=CC(=C(C=C1)Cl)C2C(CN3C=NC=N3)(C4=CC=C(C=C4)F)O2 => 1,2,4 triazole (C1=NC=NN1)
4. C1=CC(=C(C=C1)Cl)C(C(CN2C=NC=N2)C3=CC=C(C=C3)F)O => C1=CC(=C(C=C1)Cl)/C=C(\CN2C=NC=N2)/C3=CC=C(C=C3)F
5. 1,2,4 triazole (C1=NC=NN1) => Triazole alanine (C(C(C(=O)O)N)N1C=NC=N1)
6. 1,2,4 triazole (C1=NC=NN1) => C1=NC(=NN1)O
7. Triazole alanine (C(C(C(=O)O)N)N1C=NC=N1) => 1,2,4 triazole acetic-acid (C(C(=O)O)N1C=NC=N1)